Complex: Heterotrimeric G protein complex (GNAI1, GNB4, GNG3)
Species: Homo sapiens
Database: CORUM
Synonyms: GNAI1-GNB4-GNG3 complex; G protein alpha-beta-gamma trimer; G-protein alphai1-beta4-gamma3 complex
Functions: heterotrimeric G-protein complex; signal transduction; regulation of G protein-coupled receptor signaling pathway
Cell line: Sf9 cells
Purification: coimmunoprecipitation
Reference: PMID 25733868

Subunits (3):
- GNAI1 (G protein subunit alpha i1): Guanine nucleotide-binding protein G(i) subunit alpha-1
- GNB4 (G protein subunit beta 4): Guanine nucleotide-binding protein subunit beta-4
- GNG3 (G protein subunit gamma 3): Guanine nucleotide-binding protein G(I)/G(S)/G(O) subunit gamma-3
